iEC042_1314: Intracellular demand
Organism: Escherichia coli 042
7 reactions.

Boundary reactions, cytosol, leaves the system: P-Cresol; 5'-deoxyribose; Aminoacetaldehyde; S-Adenosyl-4-methylthio-2-oxobutanoate; (2R,4S)-2-methyl-2,3,3,4-tetrahydroxytetrahydrofuran; Oxamate.

Boundary reactions, periplasm, leaves the system: 2 3 2'3' Tetrakis beta hydroxymyristoyl D glucosaminyl 1 6 beta D glucosamine 1 4' bisphosphate.